1-methylpyrrolinium biosynthesis

Source: MetaCyc pathway diagram

Identifier: PWY-5315

Processes:
1. SAM + putrescine => SAH + N-methylputrescine + H+
   catalysed by: putrescine N-methyltransferase (inhibited by n-butylamine, cadaverine); putrescine N-methyltransferase (inhibited by p-chloromercuribenzoate, Ag+); putrescine N-methyltransferase; putrescine N-methyltransferase (inhibited by Cu2+, Mn2+, n-butylamine, Zn2+, cyclohexylamine, 2-norbornanamine, SAH)
2. N-methylputrescine + H2O + O2 => ammonium + hydrogen peroxide + N-methylaminobutanal
   catalysed by: N-methylputrescine oxidase (needs or is activated by pyrroloquinoline quinone, Cu2+) (inhibited by N-methylpropylamine, Hg2+, p-chloromercuriphenylsulfonate, Cu2+, Cd2+, potassium cyanide, N-methylbutylamine); N-methylputrescine oxidase
3. N-methylaminobutanal => H2O + N-methyl-Δ1-pyrrolinium cation
